# Cell cycle kinase complex CDK5

Organism: Homo sapiens

## Reactions it takes part in
Cyclin-dependent kinase 5 activator 1 => Cell cycle kinase complex CDK5

## Regulation
Ras-related C3 botulinum toxin substrate 1 activates (+) Cell cycle kinase complex CDK5
Cell cycle kinase complex CDK5 inhibits (-) Serine/threonine-protein kinase PAK 1

## Subunits
G1/S-specific cyclin-D1 (CCND1, UniProt P24385). Regulatory component of the cyclin D1-CDK4 (DC) complex that phosphorylates and inhibits members of the retinoblastoma (RB) protein family including RB1 and regulates the cell-cycle during G(1)/S transition. Phosphorylation of RB1 allows dissociation of the transcription factor E2F from the RB/E2F complex and the subsequent transcription of E2F target genes which are responsible for the progression through the G(1) phase. Hypophosphorylates RB1 in early G(1) phase. Cyclin D-CDK4 complexes are major integrators of various mitogenenic and antimitogenic signals. Also substrate for SMAD3, phosphorylating SMAD3 in a cell-cycle-dependent manner and repressing its transcriptional activity. Component of the ternary complex, cyclin D1/CDK4/CDKN1B, required for nuclear translocation and activity of the cyclin D-CDK4 complex. Exhibits transcriptional corepressor activity with INSM1 on the NEUROD1 and INS promoters in a cell cycle-independent manner.
G1/S-specific cyclin-D3 (CCND3, UniProt P30281). Regulatory component of the cyclin D3-CDK4 (DC) complex that phosphorylates and inhibits members of the retinoblastoma (RB) protein family including RB1 and regulates the cell-cycle during G(1)/S transition. Phosphorylation of RB1 allows dissociation of the transcription factor E2F from the RB/E2F complex and the subsequent transcription of E2F target genes which are responsible for the progression through the G(1) phase. Hypophosphorylates RB1 in early G(1) phase. Cyclin D-CDK4 complexes are major integrators of various mitogenenic and antimitogenic signals. Also substrate for SMAD3, phosphorylating SMAD3 in a cell-cycle-dependent manner and repressing its transcriptional activity. Component of the ternary complex, cyclin D3/CDK4/CDKN1B, required for nuclear translocation and activity of the cyclin D-CDK4 complex.
Cyclin-dependent-like kinase 5 (CDK5, UniProt Q00535), EC 2.7.11.1. Proline-directed serine/threonine-protein kinase essential for neuronal cell cycle arrest and differentiation and may be involved in apoptotic cell death in neuronal diseases by triggering abortive cell cycle re-entry. Interacts with D1 and D3-type G1 cyclins. Phosphorylates SRC, NOS3, VIM/vimentin, p35/CDK5R1, MEF2A, SIPA1L1, SH3GLB1, PXN, PAK1, MCAM/MUC18, SEPT5, SYN1, DNM1, AMPH, SYNJ1, CDK16, RAC1, RHOA, CDC42, TONEBP/NFAT5, MAPT/TAU, MAP1B, histone H1, p53/TP53, HDAC1, APEX1, PTK2/FAK1, huntingtin/HTT, ATM, MAP2, NEFH and NEFM. Regulates several neuronal development and physiological processes including neuronal survival, migration and differentiation, axonal and neurite growth, synaptogenesis, oligodendrocyte differentiation, synaptic plasticity and neurotransmission, by phosphorylating key proteins. Activated by interaction with CDK5R1 (p35) and CDK5R2 (p39), especially in post-mitotic neurons, and promotes CDK5R1 (p35) expression in an autostimulation loop. Phosphorylates many downstream substrates such as Rho and Ras family small GTPases (e.g. PAK1, RAC1, RHOA, CDC42) or microtubule-binding proteins (e.g. MAPT/TAU, MAP2, MAP1B), and modulates actin dynamics to regulate neurite growth and/or spine morphogenesis. Phosphorylates also exocytosis associated proteins such as MCAM/MUC18, SEPT5, SYN1, and CDK16/PCTAIRE1 as well as endocytosis associated proteins such as DNM1, AMPH and SYNJ1 at synaptic terminals. In the mature central nervous system (CNS), regulates neurotransmitter movements by phosphorylating substrates associated with neurotransmitter release and synapse plasticity; synaptic vesicle exocytosis, vesicles fusion with the presynaptic membrane, and endocytosis. Promotes cell survival by activating anti-apoptotic proteins BCL2 and STAT3, and negatively regulating of JNK3/MAPK10 activity. Phosphorylation of p53/TP53 in response to genotoxic and oxidative stresses enhances its stabilization by preventing ubiquitin ligase-mediated proteasomal degradation, and induces transactivation of p53/TP53 target genes, thus regulating apoptosis. Phosphorylation of p35/CDK5R1 enhances its stabilization by preventing calpain-mediated proteolysis producing p25/CDK5R1 and avoiding ubiquitin ligase-mediated proteasomal degradation. During aberrant cell-cycle activity and DNA damage, p25/CDK5 activity elicits cell-cycle activity and double-strand DNA breaks that precedes neuronal death by deregulating HDAC1. DNA damage triggered phosphorylation of huntingtin/HTT in nuclei of neurons protects neurons against polyglutamine expansion as well as DNA damage mediated toxicity. Phosphorylation of PXN reduces its interaction with PTK2/FAK1 in matrix-cell focal adhesions (MCFA) during oligodendrocytes (OLs) differentiation. Negative regulator of Wnt/beta-catenin signaling pathway. Activator of the GAIT (IFN-gamma-activated inhibitor of translation) pathway, which suppresses expression of a post-transcriptional regulon of proinflammatory genes in myeloid cells; phosphorylates the linker domain of glutamyl-prolyl tRNA synthetase (EPRS) in a IFN-gamma-dependent manner, the initial event in assembly of the GAIT complex. Phosphorylation of SH3GLB1 is required for autophagy induction in starved neurons. Phosphorylation of TONEBP/NFAT5 in response to osmotic stress mediates its rapid nuclear localization. MEF2 is inactivated by phosphorylation in nucleus in response to neurotoxin, thus leading to neuronal apoptosis. APEX1 AP-endodeoxyribonuclease is repressed by phosphorylation, resulting in accumulation of DNA damage and contributing to neuronal death. NOS3 phosphorylation down regulates NOS3-derived nitrite (NO) levels. SRC phosphorylation mediates its ubiquitin-dependent degradation and thus leads to cytoskeletal reorganization. May regulate endothelial cell migration and angiogenesis via the modulation of lamellipodia formation. Involved in dendritic spine morphogenesis by mediating the EFNA1-EPHA4 signaling. The complex p35/CDK5 participates in the regulation of the circadian clock by modulating the function of CLOCK protein: phosphorylates CLOCK at 'Thr-451' and 'Thr-461' and regulates the transcriptional activity of the CLOCK-ARNTL/BMAL1 heterodimer in association with altered stability and subcellular distribution.
Cyclin-dependent kinase inhibitor 1 (CDKN1A, UniProt P38936). May be involved in p53/TP53 mediated inhibition of cellular proliferation in response to DNA damage. Binds to and inhibits cyclin-dependent kinase activity, preventing phosphorylation of critical cyclin-dependent kinase substrates and blocking cell cycle progression. Functions in the nuclear localization and assembly of cyclin D-CDK4 complex and promotes its kinase activity towards RB1. At higher stoichiometric ratios, inhibits the kinase activity of the cyclin D-CDK4 complex. Inhibits DNA synthesis by DNA polymerase delta by competing with POLD3 for PCNA binding (PubMed:11595739).
Proliferating cell nuclear antigen (PCNA, UniProt P12004)